Organism: Homo sapiens
Modification: sumoylation

Substrates and sites (the sources may list a subunit or partner of the modifying enzyme):
- FOS: Lys265 [SIGNOR; PMID 16055711]
- JUN: Lys226 [SIGNOR; PMID 16055711]; Lys254 [SIGNOR; PMID 16055711]
- MBD4: Lys137 [SIGNOR; PMID 31476572]; Lys215 [SIGNOR; PMID 31476572]; Lys377 [SIGNOR; PMID 31476572]

Enzyme: SAE1
Protein name: SUMO-activating enzyme subunit 1